SPG21 (Homo sapiens): relations recorded in Comparative Toxicogenomics Database

SPG21 is affected by 2,4-dibromophenyl 2,4,6-tribromophenyl ether [PMID 31675489]; FR900359 [PMID 37730182]; all-trans-retinoic acid [PMID 33167477]; atrazine [PMID 22378314]; benzo[a]pyrene [PMID 27901495]; bisphenol A [PMID 25181051, 29275510, 30816183, 32528016, 33296240]; doxorubicin [PMID 29803840]; fluoxetine [PMID 37386098]; ivermectin [PMID 32959892]; ozone [PMID 35430440]; sodium arsenite [PMID 30528433]; sunitinib [PMID 31533062].